MNXR156831: L histidinylhistidine exchange

Reaction: L histidinylhistidine (MNXM1093181) [side 1] = L histidinylhistidine (MNXM1093181) [side 2]
Mass and charge balanced. Transport between compartments.

The same reaction in each source database:
- BiGG EX_hishis_e (L histidinylhistidine exchange): L histidinylhistidine [model boundary] = L histidinylhistidine [extracellular]
- BiGG HISHIStex (L Histidinylhistidine transport via diffusion extracellular to periplasm): L histidinylhistidine [periplasm] = L histidinylhistidine [extracellular]
